MNXR117554: reaction in the MetaNetX namespace

Reaction: a monoglyceride + a fatty acid = a 1,2-diacyl-sn-glycerol + H2O
Not balanced or not checked.
Compounds:
- a monoglyceride (MNXM162272; metacycM:Monoacylglycerols)
- a fatty acid (MNXM739618; metacycM:Fatty-Acids), CO2*, charge -1, SMILES [*]C(=O)[O-]
- a 1,2-diacyl-sn-glycerol (MNXM738562; metacycM:DIACYLGLYCEROL), C5H6O5*2, charge 0, SMILES [*]C(=O)OC[C@H](CO)OC([*])=O
- H2O (WATER; mnx:WATER), H2O, charge 0, SMILES [H]O[H]
EC numbers: 3.1.1

The same reaction in each source database:
- MetaCyc RXN-12434: a 1,2-diacyl-sn-glycerol + H2O => a monoglyceride + a fatty acid
